phosphatidylethanolamine 2-acylhydrolase
KEGG reaction R02053

Equation:
Phosphatidylethanolamine + H2O <=> 1-Acyl-sn-glycero-3-phosphoethanolamine + Fatty acid

Compounds:
- H2O (C00001, H2O)
- Fatty acid (C00162, CHO2R)
- Phosphatidylethanolamine (C00350, C7H12NO8PR2)
- 1-Acyl-sn-glycero-3-phosphoethanolamine (C04438, C6H13NO7PR)

Substrate-product pairs:
- Phosphatidylethanolamine / 1-Acyl-sn-glycero-3-phosphoethanolamine (RC00037)
- Fatty acid / Phosphatidylethanolamine (RC00094)

Pathways:
- Glycerophospholipid metabolism (map00564)

Enzymes:
- phospholipase A2 (EC 3.1.1.4)

Orthologs:
- secretory phospholipase A2 (PLA2G, SPLA2, K01047): human PLA2G10BP, PLA2G2D, PLA2G2E, PLA2G2C, PLA2G3, PLA2G1B, PLA2G2A, PLA2G5, PLA2G2F, PLA2G12A, PLA2G10, PLA2G12B; Arabidopsis PLA2-ALPHA
- phospholipase A1/A2 (pldA, K01058): E. coli pldA
- phospholipase B1, membrane-associated (PLB1, PLB, K14621): human PLB1
- TAG lipase / steryl ester hydrolase / phospholipase A2 / LPA acyltransferase (TGL4, K14674): budding yeast TGL4, TGL5; Arabidopsis SDP1-LIKE, SDP1
- cytosolic phospholipase A2 (PLA2G4, CPLA2, K16342): human PLA2G4B, PLA2G4E, PLA2G4F, PLA2G4D, PLA2G4A, PLA2G4C, JMJD7-PLA2G4B
- calcium-independent phospholipase A2 (PLA2G6, IPLA2, K16343): human PLA2G6
- HRAS-like suppressor 3 (PLA2G16, K16817): human PLAAT3, PLAAT2
